ICE1
Organism: Homo sapiens

Complexes listed under this subunit:
1. Little elongation complex, ELL2 variant: ELL2, ICE2, ZC3H8, ICE1 [ComplexPortal; PMID 25575120, 23932780, 14755292, 32102997]
2. Little elongation complex, ELL3 variant: ICE2, ZC3H8, ELL3, ICE1 [ComplexPortal; PMID 25575120, 23932780, 14755292, 32102997]